Transcription factor: ZNF85 (zinc finger protein 85)
Species: Homo sapiens
Database: CollecTRI
Content: signed transcription factor to target gene interactions collected from curated and text-mined resources

Targets with no sign in the literature, counted as activated by default (1):
- PRDX5 (peroxiredoxin 5): ExTRI; PMID 20192824
